Reaction: PMF [side 1] + ATP [side 2] + ADP [side 1] = PMF [side 2] + ATP [side 1] + ADP [side 2]
Mass and charge balanced. Transport between compartments.

The same reaction in each source database:
- BiGG: ATP C10H12N5O13P3 [cytosol] + ADP C10H12N5O10P2 [mitochondrion] + H+ [mitochondrion] = ADP C10H12N5O10P2 [cytosol] + H+ [cytosol] + ATP C10H12N5O13P3 [mitochondrion]
- BiGG: ADP C10H12N5O10P2 [cytosol] + H+ [cytosol] + ATP C10H12N5O13P3 [peroxisome] = ATP C10H12N5O13P3 [cytosol] + ADP C10H12N5O10P2 [peroxisome] + H+ [peroxisome]
- ModelSEED: ATP [outside] + ADP [inside] + H+ [inside] = ATP [inside] + ADP [outside] + H+ [outside]
- ModelSEED: ATP [inside] + ADP [outside] + H+ [outside] = ATP [outside] + ADP [inside] + H+ [inside]

Names: ADPATP transporter mitochondrial; ADPATP transporter peroxisomal; ADP/ATP transporter, mitochondrial; ADP/ATP transporter; ATPtm-H; ADP/ATP transporter, peroxisomal; ATPtp-H

Source identifiers: BiGG ATPtm_H, BiGG ATPtp_H, ModelSEED rxn09780, ModelSEED rxn09863
MetaNetX MNXR96139
